RET: pathway-derived functional interactions
Reactome functional interaction network. Organism: Homo sapiens.

- RET acts on [activation, same complex, same reaction, shared input] PIK3CA, PIK3R1.
- RET acts on [activation, same complex, shared input] NCK1, RASA1.
- RET acts on [activation] BCAR1, CDH1, CREB1, CRK, CTNNA1, CTNNB1, CTNND1, MAPK8, PTK2, PXN, RAP1A.
- RET acts on [catalysis] KRAS, NRAS.
- RET is acted on by [activation, same complex, shared input] SRC.
- RET is acted on by [activation] PRKACA.
- RET is functionally linked, without direction, to [activation, catalysis, inhibition] HRAS.
- RET is functionally linked, without direction, to [same complex, same reaction, shared input] DOK1, GDNF, GFRA1, IRS2.
- RET is functionally linked, without direction, to [same complex, shared input] ARTN, DOK2, DOK4, DOK5, DOK6, FRS2, GAB1, GAB2, GFRA2, GFRA3, GFRA4, GRB10, GRB2, GRB7, IRS1, MAPK7, NRTN, PDLIM7, PIK3CB, PIK3CD, PLCG1, PRKCA, PSPN, PTPN11, RAP1GAP, SHANK3, SHC1, SHC3, SOS1.
- RET is functionally linked, without direction, to [same reaction] RHOA.